Left side:
- a 5'-end triphospho-adenosine in mRNA: GENERIC:15676; reactive part a 5'-end triphospho-adenosine residue (CHEBI:143963)
- H2O [water]: CHEBI:15377; formula H2O, charge 0; SMILES O
Right side:
- a 5'-end diphospho-adenosine in mRNA: GENERIC:15678; reactive part a 5'-end diphospho-adenosine residue (CHEBI:143969)
- phosphate [hydrogenphosphate]: CHEBI:43474; formula HO4P, charge -2; SMILES O=P([O-])([O-])O
- H(+) [hydron]: CHEBI:15378; formula H, charge 1; SMILES [H+]
Reaction SMILES (left to right): *O[C@H]1[C@@H](O)[C@H](N2C=NC3=C2N=CN=C3N)O[C@@H]1COP(=O)([O-])OP(=O)([O-])OP(=O)([O-])[O-].[H]O[H]>>*O[C@H]1[C@@H](O)[C@H](N2C=NC3=C2N=CN=C3N)O[C@@H]1COP(=O)([O-])OP(=O)([O-])[O-].O=P([O-])([O-])O.[H+]
Status: approved, chemically balanced.

Literature: PMID:9200605, PMID:26496697, PMID:21683636, PMID:27317694, PMID:21956912, PMID:10589681, PMID:11350947, PMID:11844801

These participants make up RHEA:60828: a 5'-end triphospho-adenosine in mRNA + H2O = a 5'-end diphospho-adenosine in mRNA + phosphate + H(+)
Gene Ontology function: GO:0140818 mRNA 5'-triphosphate monophosphatase activity
Specific form of: a 5'-end triphospho-(purine-ribonucleoside) in mRNA + H2O = a 5'-end diphospho-(purine-ribonucleoside) in mRNA + phosphate + H(+) (RHEA:11008)
